Reaction catalysed:
- tricetin + 2 S-adenosyl-L-methionine = 3',5'-di-O-methyltricetin + 2 S-adenosyl-L-homocysteine + 2 H(+)
Rhea reactions: tricetin + 2 S-adenosyl-L-methionine = 3',5'-di-O-methyltricetin + 2 S-adenosyl-L-homocysteine + 2 H(+) (RHEA:32347)
Cofactors recorded on its proteins: Mg(2+) (2), Mn(2+) (2), Co(2+) (1)
Pathways recorded on its proteins:
- Aromatic compound metabolism; phenylpropanoid biosynthesis (1)

Swiss-Prot proteins (3 in 2 organisms):
- Oryza sativa subsp. japonica (Rice): ROMT-15 (Q9XGP7), ROMT-17 (Q7F8T6)
- Zea mays (Maize): COMT (Q06509)

This is EC 2.1.1.175, tricin synthase.
Class: Transferases (EC 2.-.-.-) > Transferring one-carbon groups (EC 2.1.-.-) > Methyltransferases (EC 2.1.1.-)
Comments:
- The enzymes from Oryza sativa (ROMT-15 and ROMT-17) catalyzes the stepwise methylation of tricetin to its 3'-mono- and 3',5'-dimethyl ethers.
- In contrast with the wheat enzyme (EC 2.1.1.167, tricetin 3',4',5'-O-trimethyltransferase), tricetin dimethyl ether is not converted to its 3',4',5'-trimethylated ether derivative.
- The enzymes from Hordeum vulgare (HvOMT1) and from Zea mays (ZmOMT1) form the 3',5'-dimethyl derivative as the major product.
